MNXR204699: reaction in the MetaNetX namespace

Reaction: FADH2 (MNXM1105762) + Electron transfer flavoprotein oxidized (MNXM1563961) = FAD (MNXM1364149) + Electron transfer flavoprotein reduced (MNXM1563962)
Not balanced or not checked.
Compounds:
- FADH2 (MNXM1105762; chebi:58307), C27H33N9O15P2, charge -2, SMILES CC1=CC2=C(C=C1C)N(C[C@H](O)[C@H](O)[C@H](O)COP(=O)([O-])OP(=O)([O-])OC[C@H]1O[C@@H](N3C=NC4=C3N=CN=C4N)[C@H](O)[C@@H]1O)C1=C(N2)C(=O)NC(=O)N1
- Electron transfer flavoprotein oxidized (MNXM1563961; vmhM:etfox), H4*, charge 0, SMILES [H][*]([H])([H])[H]
- FAD (MNXM1364149; chebi:57692), C27H33N9O15P2, charge 0, SMILES CC1=CC2=C(C=C1C)N(C[C@H](O)[C@H](O)[C@H](O)COP(=O)(O)OP(=O)(O)OC[C@H]1O[C@@H](N3C=NC4=C3N=CN=C4N)[C@H](O)[C@@H]1O)C1=NC(=O)NC(=O)C1=N2
- Electron transfer flavoprotein reduced (MNXM1563962; vmhM:etfrd), H4*, charge 0, SMILES [H][*]([H])([H])[H]

The same reaction in each source database:
- VMH ETF: Flavin adenine dinucleotide reduced + Electron transfer flavoprotein oxidized => Flavin adenine dinucleotide oxidized + Electron transfer flavoprotein reduced
